ARRB2: pathway-derived functional interactions
Reactome functional interaction network. Organism: Homo sapiens.

ARRB2 acts on [activation, same complex, shared input] DVL2, WNT5A.
ARRB2 acts on [activation] CXCL12, CXCR4, FZD2, GLI1, GLI2, GLI3, ROR2.
ARRB2 acts on [catalysis] RAF1.
ARRB2 acts on and is inhibited (-) by [activation, inhibition] HDAC1, HDAC2, RAB23, RBBP4, RBBP7, SAP18, SAP30, SIN3A, SIN3B, SUFU.
ARRB2 inhibits (-) [inhibition, same complex, shared input] MAPK1, MAPK3.
ARRB2 inhibits (-) [inhibition] GSK3B.
ARRB2 inhibits (-) and is acted on by [activation, inhibition, same complex, shared input] TGFB1.
ARRB2 inhibits (-) and is acted on by [catalysis, inhibition] CSNK1A1, CSNK1D, CSNK1E, CSNK1G2, CSNK1G3.
ARRB2 is acted on by [activation, same complex, shared input] ADRB2, LHCGR, RAB5A.
ARRB2 is acted on by [activation, same reaction] DNM1.
ARRB2 is acted on by [activation] MAPK14, PPP2CA, PPP2R1A.
ARRB2 is acted on by [expression control] E2F1, JUND.
ARRB2 is functionally linked, without direction, to [same complex, same reaction, shared input] SMO.
ARRB2 is functionally linked, without direction, to [same complex, shared input] AAK1, ACTR2, ACTR3, ADORA3, ADRA2B, ADRA2C, ADRB1, ADRB3, AMPH, AP2A1, AP2A2, AP2B1, AP2M1, AP2S1, ARPC1A, ARPC2, ARPC3, ARPC4, ARPC5, AVP, AVPR2, BIN1, CHRM2, CHRM4, CLTA, CLTB, CLTC, CLTCL1, CSNK2A2, CSNK2A3, CTTN, CXCL8, CXCR1, CXCR2, DNAJC6, DNM2, DRD2, DRD4, DTX1, ENG, F2R, FCHO1, FCHO2, FGR, FNBP1, FNBP1L, FZD4, GAK, GAPVD1, GRM2, GRM3, GRM4, GRM6, GRM7, GRM8, HCK, HIP1, HIP1R, HRH2, HSPA8, HTR1A, HTR1B, HTR1D, HTR1E, HTR1F, HTR4, HTR5A, HTR6, HTR7, ITSN1, KIF3A, KIRREL1, LYN, NECAP1, NFKB1, NFKBIA, NOTCH1, NPHS1, OCRL, OPRD1, OPRK1, OPRL1, OPRM1, PACSIN2, PIK3C2A, RAB11A, RELA, REPS1, RPS27A, SGIP1, SH3GL2, SNX9, SRC, SSTR1, SSTR2, SSTR3, SSTR4, SSTR5, SYNJ1, SYNJ2, TBXA2R, TGFB2, TGFBR2, TGFBR3, TRIP10, UBA52, UBB, UBC, WASL.
ARRB2 is functionally linked, without direction, to [same complex] ARRB1, CYTH2, USP33.
ARRB2 is functionally linked, without direction, to [same reaction] BOC, CDON, GAS1, GAS8, HGS, PTCH1, SHH, STK36.
ARRB2 is functionally linked, without direction, to [shared input] ARF6.
ARRB2 is inhibited by (-) [inhibition, same complex, shared input] EPS15.
ARRB2 is inhibited by (-) [inhibition] EPN1, EPN2, FYN, GNA11, GNA14, GNA15, GNAQ, NHERF1, RAC1, UBQLN2.